I2 (cpd00994) in ModelSEED biochemistry

formula I2, charge 0, mass 254.0; SMILES II; InChIKey PNDPGZBMCMUPRI-UHFFFAOYSA-N

Synonyms: Diiodine; Iodine; Jod; diiodine; iodine; molecular iodine

KEGG C01382; MetaCyc IODINE-MOLECULE; ChEBI 17606; BiGG iodine

Formed in:
- H2O2 + 2 H+ + 2 I- => 2 H2O + I2 (rxn02022, EC 1.11.1.8)
- H+ + 3-Iodo-L-tyrosine + HI <=> L-Tyrosine + I2 (rxn06409, EC 1.11.1.8)
- H+ + L-Diiodotyrosine + HI <=> I2 + 3-Iodo-L-tyrosine (rxn06542, EC 1.11.1.8)
- H+ + I- + 3-Iodo-L-tyrosine <=> L-Tyrosine + I2 (rxn39404)
- H+ + I- + L-Diiodotyrosine <=> I2 + 3-Iodo-L-tyrosine (rxn39438)
Consumed in:
- I2 + Thyroglobulin L-tyrosine <=> H+ + HI + Thyroglobulin 3-Iodotyrosine (rxn12163, EC 1.11.1.8)
- I2 + Thyroglobulin 3-Iodotyrosine <=> H+ + HI + Thyroglobulin 3,5-diiodotyrosine (rxn12164, EC 1.11.1.8)
- I2 + Thyroglobulin L-tyrosine <=> H+ + I- + Thyroglobulin 3-Iodotyrosine (rxn39906)
- I2 + Thyroglobulin 3-Iodotyrosine <=> H+ + I- + Thyroglobulin 3,5-diiodotyrosine (rxn39907)